cadmium induces dna synthesis and proliferation in macrophages
Signed pathway graph from BioCarta. Organism: Homo sapiens.
Genes (14): CUZD1, FOS, HRAS, JUN, MAP2K1, MAP2K2, MAPK1, MAPK3, MYC, PLCB1, PRRT2, RAF1, RELA, TNF

- GTP activates or gives rise to (+) HRAS; GDP
- HRAS activates or gives rise to (+) RAF1; HRAS; GDP
- RAF1 activates or gives rise to (+) MAP2K1
- PIP2 activates or gives rise to (+) IP3; DAG
- IP3 activates or gives rise to (+) Ca2+
- BAY 11-7082 inhibits (-) RELA/p50
- Chelerythrin inhibits (-) PKC
- PD98059 suppresses (-) cell proliferation (process)
- SB203580 suppresses (-) cell proliferation (process)
- U0126 inhibits (-) MAPK3
- U73122 inhibits (-) DAG
- Xestospongin C inhibits (-) Ca2+
- manumycin inhibits (-) GDP
- nifedipine inhibits (-) Cd
- Cd activates or gives rise to (+) Ca2+
- Ca2+ activates or gives rise to (+) PKC
- Cd/Cd binding protein is a complex of Cd binding protein, Cd
- Cd/Cd binding protein activates or gives rise to (+) PLCB1
- PLCB1 activates or gives rise to (+) DAG
- DAG activates or gives rise to (+) PKC
- PKC activates or gives rise to (+) I-kappa-B-alpha/RELA/p50/ubiquitin; GDP
- p50/RELA/I-kappa-B-alpha activates or gives rise to (+) I-kappa-B-alpha/RELA/p50/ubiquitin
- I-kappa-B-alpha/RELA/p50/ubiquitin promotes (+) degradation (process)
- pga1 inhibits (-) RELA/p50
- RELA/p50 activates transcription of (+) FOS; CUZD1; JUN; TNF; MYC
- RELA/p50 promotes (+) degradation (process); cell proliferation (process)
- MAP2K1 activates or gives rise to (+) MAPK3; MAP2K2
- MAP2K2 activates or gives rise to (+) MAPK3; MAP2K2; MAP2K1
- MAPK1 activates or gives rise to (+) MAPK1; MAPK3
- MAPK1 promotes (+) cell proliferation (process)
- MAPK3 activates or gives rise to (+) MAPK1
- MAPK3 promotes (+) cell proliferation (process)